Proton-coupled neutral amino acid transporters
Signed pathway graph from Reactome. Organism: Homo sapiens.
Genes (2): SLC36A1, SLC36A2

SLC36A1 activates or gives rise to (+) Glycine
SLC36A2 activates or gives rise to (+) Glycine
Glycine activates or gives rise to (+) H+
H+ activates or gives rise to (+) H+; Glycine